iECO111_1330: genome-scale metabolic model of Escherichia coli O111:H- str. 11128
A model in the BiGG Models knowledgebase.

The model has 2760 reactions, 1959 metabolites and 1327 genes. Metabolites by compartment: cytosol 1100, periplasm 474, extracellular space 385.

Subsystems (reactions, genes):
- Extracellular exchange: 384, 0
- Transport, Inner Membrane: 322, 232
- Transport, Outer Membrane Porin: 271, 7
- Glycerophospholipid Metabolism: 246, 24
- Cofactor and Prosthetic Group Biosynthesis: 228, 180
- Alternate Carbon Metabolism: 191, 172
- Nucleotide Salvage Pathway: 140, 77
- Cell Envelope Biosynthesis: 128, 46
- Inorganic Ion Transport and Metabolism: 125, 73
- Lipopolysaccharide Biosynthesis / Recycling: 56, 43
- Membrane Lipid Metabolism: 52, 14
- Oxidative Phosphorylation: 51, 86
- Transport, Outer Membrane: 46, 24
- Arginine and Proline Metabolism: 41, 40
- Murein Recycling: 38, 29
- Unassigned: 27, 34
- Purine and Pyrimidine Biosynthesis: 26, 22
- Tyrosine, Tryptophan, and Phenylalanine Metabolism: 23, 24
- tRNA Charging: 22, 23
- Glycolysis/Gluconeogenesis: 22, 31
- Transport Outer Membrane Porin: 21, 6
- Threonine and Lysine Metabolism: 19, 19
- Valine, Leucine, and Isoleucine Metabolism: 16, 15
- Aromatic Acid Breakdown: 16, 17
- Murein Biosynthesis: 15, 10
- Transport: 15, 14
- Cysteine Metabolism: 14, 25
- Citric Acid Cycle: 14, 21
- Methionine Metabolism: 14, 13
- Glycine and Serine Metabolism: 14, 14
- Nitrogen Metabolism: 13, 16
- Pentose Phosphate Pathway: 12, 12
- Pyruvate Metabolism: 11, 38
- Reactions with no subsystem: 11, 9
- Alanine and Aspartate Metabolism: 10, 13
- Histidine Metabolism: 10, 9
- Methylglyoxal Metabolism: 9, 8
- Folate Metabolism: 9, 10
- 4 hydroxyphenylacetate catabolism: 9, 8
- Anaplerotic Reactions: 8, 10
- Intracellular demand: 7, 0
- Transport Inner Membrane: 7, 5
- Transport; Inner Membrane: 7, 1
- Glutamate Metabolism: 6, 10
- Exchange: 5, 6
- Biomass and maintenance functions: 4, 2
- Glyoxylate Metabolism: 4, 4
- Alternate Carbon source: 4, 6
- Lysine Metabolism: 3, 3
- penicillin breakdown: 3, 5
- Lipopolysaccharide Biosynthesis Recycling: 2, 6
- Alternate Carbon metabolism: 1, 2
- Transport Outer Membrane: 1, 5
- Translation: 1, 1
- Histidine metabolism: 1, 0
- Urea Cycle: 1, 3
- Tryptophan metabolism: 1, 1
- Tyrosine metabolism: 1, 1
- Phenylalanine Metabolism: 1, 5
- purine metabolism: 1, 1

Biomass reaction E. coli biomass objective function (iJO1366) - WT - with 53.95 GAM estimate: 0.000223 10-Formyltetrahydrofolate [cytosol] + 0.000223 2-Demethylmenaquinol 8 [cytosol] + 2.5e-05 [2Fe-2S] iron-sulfur cluster [cytosol] + 0.000248 [4Fe-4S] iron-sulfur cluster [cytosol] + 0.000223 5-Methyltetrahydrofolate [cytosol] + 0.000279 Acetyl-CoA [cytosol] + 0.000223 Adenosylcobalamin [cytosol] + 0.499149 L-Alanine [cytosol] + 0.000223 S-Adenosyl-L-methionine [cytosol] + 0.28742 L-Arginine [cytosol] + 0.234232 L-Asparagine [cytosol] + 0.234232 L-Aspartate [cytosol] + 54.12 ATP [cytosol] + 0.000116 Bis-molybdopterin guanine dinucleotide [cytosol] + 2e-06 Biotin [cytosol] + 0.004952 Calcium [cytosol] + 0.000223 Chorismate [cytosol] + 0.004952 Chloride [cytosol] + 0.002944 Cardiolipin (tetrahexadecanoyl, n-C16:0) [periplasm] + 0.00229 Cardiolipin (tetrahexadec-9-enoyl, n-C16:1) [periplasm] + 0.00118 Cardiolipin (tetraoctadec-11-enoyl, n-C18:1) [periplasm] + 0.000168 Coenzyme A [cytosol] + 2.4e-05 Co2+ [cytosol] + 0.008151 Core oligosaccharide lipid A [extracellular space] + 0.129799 CTP [cytosol] + 0.000674 Copper [cytosol] + 0.088988 L-Cysteine [cytosol] + 0.024805 DATP [cytosol] + 0.025612 DCTP [cytosol] + 0.025612 DGTP [cytosol] + 0.024805 DTTP [cytosol] + 0.000223 Enterochelin [cytosol] + 0.000223 Flavin adenine dinucleotide oxidized [cytosol] + 0.006388 Fe2+ [cytosol] + 0.007428 Iron (Fe3+) [cytosol] + 0.255712 L-Glutamine [cytosol] + 0.255712 L-Glutamate [cytosol] + 0.595297 Glycine [cytosol] + 0.154187 Glycogen [cytosol] + 0.000223 Reduced glutathione [cytosol] + 0.209121 GTP [cytosol] + 48.7529 H2O [cytosol] + 0.000223 Heme O [cytosol] + 0.092056 L-Histidine [cytosol] + 0.282306 L-Isoleucine [cytosol] + 0.18569 Potassium [cytosol] + 0.437778 L-Leucine [cytosol] + 3e-06 Lipoate (protein bound) [cytosol] + 0.333448 L-Lysine [cytosol] + 3.1e-05 Malonyl CoA [cytosol] + 0.149336 L-Methionine [cytosol] + 0.008253 Magnesium [cytosol] + 0.000223 5,10-Methylenetetrahydrofolate [cytosol] + 0.000658 Manganese [cytosol] + 7e-06 Molybdate [cytosol] + 7e-06 Molybdopterin cytosine dinucleotide [cytosol] + 7e-06 Molybdopterin guanine dinucleotide [cytosol] + 0.000223 Menaquinol 8 [cytosol] + 0.001345 Two linked disacharide tripeptide murein units (uncrosslinked, middle of chain) [periplasm] + 0.000605 Two disacharide linked murein units, tripeptide crosslinked tetrapeptide (A2pm->D-ala) (middle of chain) [periplasm] + 0.005381 Two linked disacharide tetrapeptide murein units (uncrosslinked, middle of chain) [periplasm] + 0.005448 Two disacharide linked murein units, tetrapeptide corsslinked tetrapeptide (A2pm->D-ala) (middle of chain) [periplasm] + 0.000673 Three disacharide linked murein units (tetrapeptide crosslinked tetrapeptide (A2pm->D-ala) & tetrapeptide corsslinked tetrapeptide (A2pm->D-ala)) (middle of chain) [periplasm] + 0.001787 Nicotinamide adenine dinucleotide [cytosol] + 4.5e-05 Nicotinamide adenine dinucleotide - reduced [cytosol] + 0.000112 Nicotinamide adenine dinucleotide phosphate [cytosol] + 0.000335 Nicotinamide adenine dinucleotide phosphate - reduced [cytosol] + 0.012379 Ammonium [cytosol] + 0.000307 Nickel [cytosol] + 0.012366 Phosphatidylethanolamine (dihexadecanoyl, n-C16:0) [cytosol] + 0.031798 Phosphatidylethanolamine (dihexadecanoyl, n-C16:0) [periplasm] + 0.009618 Phosphatidylethanolamine (dihexadec-9enoyl, n-C16:1) [cytosol] + 0.024732 Phosphatidylethanolamine (dihexadec-9enoyl, n-C16:1) [periplasm] + 0.004957 Phosphatidylethanolamine (dioctadec-11-enoyl, n-C18:1) [cytosol] + 0.012747 Phosphatidylethanolamine (dioctadec-11-enoyl, n-C18:1) [periplasm] + 0.005707 Phosphatidylglycerol (dihexadecanoyl, n-C16:0) [cytosol] + 0.004892 Phosphatidylglycerol (dihexadecanoyl, n-C16:0) [periplasm] + 0.004439 Phosphatidylglycerol (dihexadec-9-enoyl, n-C16:1) [cytosol] + 0.003805 Phosphatidylglycerol (dihexadec-9-enoyl, n-C16:1) [periplasm] + 0.002288 Phosphatidylglycerol (dioctadec-11-enoyl, n-C18:1) [cytosol] + 0.001961 Phosphatidylglycerol (dioctadec-11-enoyl, n-C18:1) [periplasm] + 0.180021 L-Phenylalanine [cytosol] + 0.000223 Protoheme [cytosol] + 0.214798 L-Proline [cytosol] + 0.03327 Putrescine [cytosol] + 0.000223 Pyridoxal 5'-phosphate [cytosol] + 0.000223 Ubiquinol-8 [cytosol] + 0.000223 Riboflavin [cytosol] + 0.209684 L-Serine [cytosol] + 0.000223 Siroheme [cytosol] + 0.004126 Sulfate [cytosol] + 0.006744 Spermidine [cytosol] + 9.8e-05 Succinyl-CoA [cytosol] + 0.000223 5,6,7,8-Tetrahydrofolate [cytosol] + 0.000223 Thiamine diphosphate [cytosol] + 0.246506 L-Threonine [cytosol] + 0.055234 L-Tryptophan [cytosol] + 0.133993 L-Tyrosine [cytosol] + 5.5e-05 Undecaprenyl diphosphate [cytosol] + 0.140101 UTP [cytosol] + 0.411184 L-Valine [cytosol] + 0.000324 Zinc [cytosol] => 53.95 ADP [cytosol] + 53.95 H+ [cytosol] + 53.9459 Phosphate [cytosol] + 0.749831 Diphosphate [cytosol]

Biomass reaction E. coli biomass objective function (iJO1366) - core - with 53.95 GAM estimate: 0.000223 10-Formyltetrahydrofolate [cytosol] + 2.6e-05 [2Fe-2S] iron-sulfur cluster [cytosol] + 0.000223 2-Octaprenyl-6-hydroxyphenol [cytosol] + 0.00026 [4Fe-4S] iron-sulfur cluster [cytosol] + 0.513689 L-Alanine [cytosol] + 0.000223 S-Adenosyl-L-methionine [cytosol] + 0.295792 L-Arginine [cytosol] + 0.241055 L-Asparagine [cytosol] + 0.241055 L-Aspartate [cytosol] + 54.1248 ATP [cytosol] + 0.000122 Bis-molybdopterin guanine dinucleotide [cytosol] + 2e-06 Biotin [cytosol] + 0.005205 Calcium [cytosol] + 0.005205 Chloride [cytosol] + 0.000576 Coenzyme A [cytosol] + 2.5e-05 Co2+ [cytosol] + 0.133508 CTP [cytosol] + 0.000709 Copper [cytosol] + 0.09158 L-Cysteine [cytosol] + 0.026166 DATP [cytosol] + 0.027017 DCTP [cytosol] + 0.027017 DGTP [cytosol] + 0.026166 DTTP [cytosol] + 0.000223 Flavin adenine dinucleotide oxidized [cytosol] + 0.006715 Fe2+ [cytosol] + 0.007808 Iron (Fe3+) [cytosol] + 0.26316 L-Glutamine [cytosol] + 0.26316 L-Glutamate [cytosol] + 0.612638 Glycine [cytosol] + 0.215096 GTP [cytosol] + 48.6015 H2O [cytosol] + 0.094738 L-Histidine [cytosol] + 0.290529 L-Isoleucine [cytosol] + 0.195193 Potassium [cytosol] + 0.019456 KDO(2)-lipid IV(A) [extracellular space] + 0.450531 L-Leucine [cytosol] + 0.343161 L-Lysine [cytosol] + 0.153686 L-Methionine [cytosol] + 0.008675 Magnesium [cytosol] + 0.000223 5,10-Methylenetetrahydrofolate [cytosol] + 0.000691 Manganese [cytosol] + 7e-06 Molybdate [cytosol] + 0.013894 Two disacharide linked murein units, pentapeptide crosslinked tetrapeptide (A2pm->D-ala) (middle of chain) [periplasm] + 0.001831 Nicotinamide adenine dinucleotide [cytosol] + 0.000447 Nicotinamide adenine dinucleotide phosphate [cytosol] + 0.013013 Ammonium [cytosol] + 0.000323 Nickel [cytosol] + 0.017868 Phosphatidylethanolamine (dihexadecanoyl, n-C16:0) [cytosol] + 0.045946 Phosphatidylethanolamine (dihexadecanoyl, n-C16:0) [periplasm] + 0.054154 Phosphatidylethanolamine (dihexadec-9enoyl, n-C16:1) [cytosol] + 0.02106 Phosphatidylethanolamine (dihexadec-9enoyl, n-C16:1) [periplasm] + 0.185265 L-Phenylalanine [cytosol] + 0.000223 Protoheme [cytosol] + 0.221055 L-Proline [cytosol] + 0.000223 Pyridoxal 5'-phosphate [cytosol] + 0.000223 Riboflavin [cytosol] + 0.215792 L-Serine [cytosol] + 0.000223 Siroheme [cytosol] + 0.004338 Sulfate [cytosol] + 0.000223 5,6,7,8-Tetrahydrofolate [cytosol] + 0.000223 Thiamine diphosphate [cytosol] + 0.253687 L-Threonine [cytosol] + 0.056843 L-Tryptophan [cytosol] + 0.137896 L-Tyrosine [cytosol] + 5.5e-05 Undecaprenyl diphosphate [cytosol] + 0.144104 UTP [cytosol] + 0.423162 L-Valine [cytosol] + 0.000341 Zinc [cytosol] => 53.95 ADP [cytosol] + 53.95 H+ [cytosol] + 53.9457 Phosphate [cytosol] + 0.773903 Diphosphate [cytosol]